Histidine
Sus scrofa, Comparative Toxicogenomics Database, MeSH D006639

Effects on cell and tissue processes:
- [bisphenol A affects amino acid metabolic process] which results in decreased abundance of Histidine, in Endometrium, Cells, Cultured, Organoids (PMID 38848930)
- [bisphenol A affects amino acid metabolic process] which results in decreased secretion of Histidine, in Endometrium, Cells, Cultured, Organoids, Extracellular Fluid (PMID 38848930)
- [deoxynivalenol affects amino acid metabolic process] which affects the abundance of Histidine, in Jejunum, Enterocytes, Cell Line (PMID 37257635)
